8-isoprostaglandin E2
Rattus norvegicus, Comparative Toxicogenomics Database, MeSH C011987

Effects on cell and tissue processes:
- 8-isoprostaglandin E2 results in increased vasoconstriction, in Kidney (PMID 7878192)
- SQ 29548 inhibits the reaction [8-isoprostaglandin E2 results in increased vasoconstriction], in Kidney (PMID 7878192)
